# Kinetochore MIS12 complex, Nnf1b variant
Organism: Drosophila melanogaster
Complex Portal accession: CPX-8928
Assembly: Heterotrimer

Required for normal chromosome alignment and segregation, kinetochore formation during mitosis, proper kinetochore microtubule attachments and for the spindle assembly checkpoint. Binds to the centromeric protein CENP-C (Q9VHP9) to create the foundation on which the mitotic kinetochore is constructed and enable the nucleation of the KMN (Knl1, Mis12, and Ndc80 complex) network.

Properties: Mis12 and Nnf1 form an elongated heterodimer that provides a base for all other interactions within the complex. The dimer is stabilized by coiled-coil interactions within the carboxy-termini of both Mis12 and Nnf1.

Gene Ontology: MIS12/MIND type complex (GO:0000444); spindle pole (GO:0000922); kinetochore (GO:0000776); nucleus (GO:0005634); attachment of spindle microtubules to kinetochore (GO:0008608)

Components:
1. nsl1 (UniProt A4V2Z1), 1 copy
2. Nnf1b (UniProt Q8IPW3), 1 copy
3. Mis12 (UniProt Q9VS01), 1 copy

Evidence: biological system reconstruction evidence based on paralogy evidence used in manual assertion (ECO:0005546)
References: PMID 26911623